GMP biosynthesis via salvage pathway in Cereibacter sphaeroides (strain ATCC 17029 / ATH 2.4.9) (Rhodobacter sphaeroides)

Class: Purine metabolism

Sub-pathway: GMP from guanine
Step 1 of 1: Xanthine-guanine phosphoribosyltransferase, gene gpt (Rsph17029_1017), UniProt A3PIG2, EC 2.4.2.-, 2.4.2.22
  guanine + 5-phospho-alpha-D-ribose 1-diphosphate => GMP + diphosphate [RHEA:25424]
  xanthine + 5-phospho-alpha-D-ribose 1-diphosphate => XMP + diphosphate [RHEA:10800]
  hypoxanthine + 5-phospho-alpha-D-ribose 1-diphosphate => IMP + diphosphate [RHEA:17973]
  Cofactors: Mg(2+)
  Location: Cell inner membrane; Peripheral membrane protein
  Function: Purine salvage pathway enzyme that catalyzes the transfer of the ribosyl-5-phosphate group from 5-phospho-alpha-D-ribose 1-diphosphate (PRPP) to the N9 position of the 6-oxopurines guanine and xanthine to form the corresponding ribonucleotides GMP (guanosine 5'-monophosphate) and XMP (xanthosine 5'-monophosphate), with the release of PPi. To a lesser extent, also acts on hypoxanthine.
  Evidence for the pathway: by sequence model
